Protein ubiquitination in Trichophyton mentagrophytes (strain ATCC MYA-4681 / CBS 112371) (Arthroderma benhamiae)

Class: Protein modification

Member: Probable E3 ubiquitin ligase complex SCF subunit sconB, gene sconB, UniProt D4AM37
  Function: Component of the SCF(sconB) E3 ubiquitin ligase complex involved in the regulation of sulfur metabolite repression, probably by mediating the inactivation or degradation of the metR transcription factor.
Member: E3 ubiquitin ligase complex SCF subunit sconC, gene sconC, UniProt D4ARL8
  Function: Essential component of the SCF (SKP1-CUL1-F-box protein) E3 ubiquitin ligase complexes, which mediate the ubiquitination and subsequent proteasomal degradation of target proteins. Controls sulfur metabolite repression, probably by mediating the inactivation or degradation of the metR transcription factor (By similarity).
